Downstream effects of Ras glutathionylation in response to exogenous peroxinitrite or oxLDL
Molecular Mechanisms and Clinical Implications of Reversible Protein S-Glutathionylation. John J. Mieyal, et al. Antioxid Redox Signal. 2008 Nov;10(11):1941-1988. PMC2774718, F5

Downstream effects of Ras glutathionylation in response to exogenous peroxinitrite or oxLDL. This figure depicts distinct downstream events resulting from Ras glutathionylation in bovine aortic endothelial cells in response to peroxinitrite added exogenously (left) or generated endogenously in response to oxLDL exposure (right) as reported by Clavreul et al. (, ). In response to ONOO− treatment, Ras glutathionylation leads to transient phosphorylation of ERK and Akt; however, subsequent downstream signaling events remain unknown. oxLDL exposure (which leads to ONOO− production in situ) also caused Ras-SSG-dependent, transient Akt phosphorylation (center); however, it induced a sustained time course of ERK phosphorylation (right) as well as diminished Akt activation in response to a subsequent stimulus (insulin). The decreased insulin-induced Akt activation conferred by oxLDL pretreatmentcould be explained by ERK-induced phosphorylation (and inactivation) of IRS, which is upstream of Akt in the insulin signaling pathway.
